iAM_Pb448: Valine, leucine, and isoleucine metabolism
Organism: Plasmodium berghei
7 reactions and 6 genes.
The model file names no subsystems; reactions are grouped by the subsystem or pathway that their identifiers have in BiGG, VMH, KEGG or MetaCyc, so a group may be only a fragment of its pathway.

reaction | equation | compartment | EC | gene rule | PMID
OIVD1m: 2-oxoisovalerate dehydrogenase (acylating; 4-methyl-2-oxopentaoate), mitochondrial | 4-Methyl-2-oxopentanoate + CoA + NAD+ <-> CO2 + Isovaleryl-CoA + NADH | mitochondria | 1.2.1.25 | PBANKA_144690 and PBANKA_040230 and PBANKA_141110 and PBANKA_110420 | -
OIVD2m: 2-oxoisovalerate dehydrogenase (acylating; 3-methyl-2-oxobutanoate), mitochondrial | 3-Methyl-2-oxobutanoate + CoA + NAD+ <-> CO2 + Isobutyryl-CoA + NADH | mitochondria | 1.2.1.25 | PBANKA_144690 and PBANKA_040230 and PBANKA_141110 and PBANKA_110420 | -
OIVD3m: 2-oxoisovalerate dehydrogenase (acylating; 3-methyl-2-oxopentanoate), mitochondrial | (S)-3-Methyl-2-oxopentanoate + CoA + NAD+ <-> 2-Methylbutanoyl-CoA + CO2 + NADH | mitochondria | 1.2.1.25 | PBANKA_144690 and PBANKA_040230 and PBANKA_141110 and PBANKA_110420 | -
VALTA: Valine transaminase | 2-Oxoglutarate + L-Valine <-> 3-Methyl-2-oxobutanoate + L-Glutamate | cytosol | 2.6.1.42, 2.6.1.6 | PBANKA_132210 | -
ILETA: Isoleucine transaminase | 2-Oxoglutarate + L-Isoleucine <-> (S)-3-Methyl-2-oxopentanoate + L-Glutamate | cytosol | 2.6.1.42 | PBANKA_132210 | -
LEUTA: Leucine transaminase | 2-Oxoglutarate + L-Leucine <-> 4-Methyl-2-oxopentanoate + L-Glutamate | cytosol | 2.6.1.42, 2.6.1.6, 2.6.1.67 | PBANKA_132210 | -
3HBCOAHL: 3-hydroxyisobutyryl-CoA hydrolase | (S)-3-Hydroxyisobutyryl-CoA + H2O -> 3-Hydroxy-2-methylpropanoate + CoA + H+ | cytosol | 3.1.2.4 | PBANKA_145440 | -